Drug: Etilefrine hydrochloride (JP19)
KEGG drug D01573
Also called: Effortil (TN)

Properties
* Formula: C10H15NO2. HCl
* Exact mass: 217.0870
* Mol weight: 217.69

Efficacy
* Antihypotensive, Cardiotonic, Adrenergic receptor agonist

Targets
* ADRA1
* ADRA2
* ADRB

Pathways of the targets
* Calcium signaling pathway (hsa04020)
* cGMP-PKG signaling pathway (hsa04022)
* cAMP signaling pathway (hsa04024)
* Neuroactive ligand-receptor interaction (hsa04080)
* Adrenergic signaling in cardiomyocytes (hsa04261)
* Vascular smooth muscle contraction (hsa04270)

Class
* Cardiovascular agent
* DG01703  Cardiotonic
* DG01702  Phenethylamine cardiotonic

Classification
* Anatomical Therapeutic Chemical (ATC) classification > C CARDIOVASCULAR SYSTEM > C01 CARDIAC THERAPY > C01C CARDIAC STIMULANTS EXCL. CARDIAC GLYCOSIDES > C01CA Adrenergic and dopaminergic agents > C01CA01 Etilefrine
* Therapeutic category of drugs in Japan > 2  Agents affecting individual organs > 21  Cardiovascular agents > 211  Cardiotonics > 2119  Others
* Drug groups > Cardiovascular agent > DG01703  Cardiotonic > DG01702  Phenethylamine cardiotonic > DG00210  Etilefrine
* Target-based classification of drugs > G Protein-coupled receptors > Rhodopsin family > Adrenaline > ADRA1
* Target-based classification of drugs > G Protein-coupled receptors > Rhodopsin family > Adrenaline > ADRA2
* Target-based classification of drugs > G Protein-coupled receptors > Rhodopsin family > Adrenaline > ADRB
* Drugs listed in the Japanese Pharmacopoeia > Chemicals

Comment
* Phenethylamine derivative
* Therapeutic category: 2119
* ATC code: C01CA01
* Chemical structure group: DG00210
* Product (DG00210): D01573<JP>

Cross-references
* CAS: 943-17-9
* PubChem: 7848636
* ChEBI: 31582
* LigandBox: D01573
* J-GLOBAL: J237.911B
